Pathway: heme O biosynthesis
Organism: Ralstonia nicotianae (strain ATCC BAA-1114 / GMI1000) (Ralstonia solanacearum)

Class: Porphyrin-containing compound metabolism

Sub-pathway: heme O from protoheme
Step 1 of 1: Protoheme IX farnesyltransferase, gene ctaB (RSc0372), UniProt Q8Y2G4, EC 2.5.1.141
  heme b + (2E,6E)-farnesyl diphosphate + H2O = Fe(II)-heme o + diphosphate [RHEA:28070]
  Location: Cell inner membrane; Multi-pass membrane protein
  Function: Converts heme B (protoheme IX) to heme O by substitution of the vinyl group on carbon 2 of heme B porphyrin ring with a hydroxyethyl farnesyl side group.
  Evidence for the pathway: by sequence model
